Various types of N-glycan biosynthesis in Papiliotrema laurentii
Subsystem of papla-GEM, a genome-scale metabolic model of Papiliotrema laurentii. It holds 2 reactions and 2 genes.

1. alpha 1,2-mannosyltransferase, EC 2.4.1.-
   beta-D-mannosyldiacetylchitobiosyldiphosphodolichol + GDP-alpha-D-mannose -> alpha-D-mannosyl-beta-D-mannosyldiacetylchitobiosyldiphosphodolichol + GDP + H+  (Golgi)
   Genes: PAPLA_03795

2. beta-1,4 mannosyltransferase, EC 2.4.1.142
   GDP-alpha-D-mannose + N,N'-diacetylchitobiosyldiphosphodolichol -> beta-D-mannosyldiacetylchitobiosyldiphosphodolichol + GDP  (cytoplasm)
   Genes: PAPLA_00090

Genes: PAPLA_03795, PAPLA_00090